MNXR144621: glucosyltransferase I (LPS core synthesis)

Reaction: UDP + galactosyl-inner core polysaccharide-lipid A = UDP-alpha-D-glucose + inner core oligosaccharide lipid A
Not balanced or not checked.
Compounds:
- UDP (MNXM1102128; chebi:58223), C9H11N2O12P2, charge -3, SMILES O=C1C=CN([C@@H]2O[C@H](COP(=O)([O-])OP(=O)([O-])[O-])[C@@H](O)[C@H]2O)C(=O)N1
- galactosyl-inner core polysaccharide-lipid A (MNXM738100; metacycM:CPD0-2247), C151H261N2O79P4, charge -11, SMILES CCCCCCCCCCCCCC(=O)O[C@H](CCCCCCCCCCC)CC(=O)O[C@@H]1[C@@H](NC(=O)C[C@@H](CCCCCCCCCCC)OC(=O)CCCCCCCCCCC)[C@H](OC[C@H]2O[C@H](OP(=O)([O-])[O-])[C@H](NC(=O)C[C@H](O)CCCCCCCCCCC)[C@@H](OC(=O)C[C@H](O)CCCCCCCCCCC)[C@@H]2O)O[C@H](CO[C@]2(C(=O)[O-])C[C@@H](O[C@]3(C(=O)[O-])C[C@@H](O[C@]4(C(=O)[O-])C[C@@H](O)[C@@H](O[C@@H]5O[C@@H](C)[C@H](O)[C@@H](O)[C@H]5O)[C@@H]([C@H](O)CO)O4)[C@@H](O)[C@@H]([C@H](O)CO)O3)[C@@H](O[C@H]3O[C@H]([C@H](O)CO)[C@@H](OP(=O)([O-])[O-])[C@H](O[C@@H]4O[C@H]([C@H](O)CO[C@H]5O[C@H]([C@@H](O)CO)[C@@H](O)[C@H](O)[C@@H]5O)[C@@H](OP(=O)([O-])[O-])[C@H](O[C@@H]5O[C@H](CO)[C@@H](O)[C@H](O)[C@H]5O)[C@@H]4O)[C@@H]3O)[C@@H]([C@H](O)CO)O2)[C@H]1OP(=O)([O-])[O-]
- UDP-alpha-D-glucose (MNXM1364019; chebi:58885), C15H22N2O17P2, charge -2, SMILES O=C1C=CN([C@@H]2O[C@H](COP(=O)([O-])OP(=O)([O-])O[C@H]3O[C@H](CO)[C@@H](O)[C@H](O)[C@H]3O)[C@@H](O)[C@H]2O)C(=O)N1
- inner core oligosaccharide lipid A (MNXM92389; seedM:cpd15489)

The same reaction in each source database:
- ModelSEED rxn08618 (glucosyltransferase I (LPS core synthesis); GLCTR1): UDP-glucose + inner core oligosaccharide lipid A = UDP + 4 H+ + glucosyl-inner core oligosaccharide lipid A
